Pathway figure: Pathway-centric mapping of differentially enriched proteins in the presynaptic and postsynaptic terminals following methamphetamine (Meth) exposure
Paper: Deep Proteome Profiling of Rat Dorsal Striatal Synaptoneurosomes Following Methamphetamine Exposure. Laura G. Rodriguez, et al. ACS Chem Neurosci. 2026 Jan 07;17(1). PMC12825378, F5
Text mining of the figure suggests these Homo sapiens genes: CLCN3, CLVS2, LNPK, CS, MDH2, KCNH1, MLC1, ATP9A, RETREG3, NRP1, NAPEPLD, RAB18, ACO1, FH, TH, REEP2, SDHA, IDH1, SUCLG1, DDC, IDH3A, SYT1, SLC18A1, OGDH, SUCLG2, VAMP2, ATP6V1G2, CLTA, UNC13C, CPLX2, NSF, AP2M1, NAPA, RAB3A, STXBP1, STX3, RIMS1, SNAP25, CACNA1A, DNM1, ADGRB1, GRIA1, ATP1A1, GRIA2, NEFH, CAMK1, NCAN, ATP1A2, GRM5, NEFM, NEFL, INPP4A, PLCB3, PRMT8, LMAN1, SNX6, FXR1, MKLN1, SNX27, VPS26B, GRIPAP1, EEA1, ITPKA, ACTN1, EEF1A2, MAPK10, SEPTIN11, MAP2

Caption: Pathway-centric mapping of differentially enriched proteins in the presynaptic and postsynaptic terminals following methamphetamine (Meth) exposure. The proteomic data were overlaid onto a schematic of canonical synaptic processes and cellular components, including dopamine biosynthesis and packaging, the synaptic vesicle cycle, mitochondrial energy metabolism, proteasome-mediated protein degradation, and endoplasmic reticulum organization. The proteins with significant enrichment in Meth-treated samples are highlighted in green, while those reduced are in purple. Proteins lacking a significant concentration change detected are in gray. The node labels indicate gene names. These depictions reflect changes in protein abundance rather than direct measurements of neurotransmitter concentrations. Gene names are provided in the text or Table S2. Key: DA, dopamine; ER, endoplasmic reticulum; TCA, tricarboxylic acid cycle
